Reaction: H2O + Aldehyde + Acceptor <-> Fatty acid + Reduced acceptor (SABIO-RK)
Pathways: Fatty acid metabolism
KEGG Reaction: R00638